Pathway: L-proline degradation into L-glutamate
Organism: Aspergillus nidulans (strain FGSC A4 / ATCC 38163 / CBS 112.46 / NRRL 194 / M139) (Emericella nidulans)

Class: Amino-acid degradation

Sub-pathway: L-glutamate from L-proline
Step 2 of 2: Delta-1-pyrroline-5-carboxylate dehydrogenase, mitochondrial, gene prnC, UniProt Q9P8I0, EC 1.2.1.88
  L-glutamate 5-semialdehyde + NAD(+) + H2O = L-glutamate + NADH + 2 H(+) [RHEA:30235]
  Location: Mitochondrion matrix
